Organism: Aliarcobacter butzleri (strain RM4018) (Arcobacter butzleri)

Sub-pathway: deamido-NAD(+) from nicotinate D-ribonucleotide
Step 1 of 1: Probable nicotinate-nucleotide adenylyltransferase, gene nadD (Abu_2131), UniProt A8EWM2, EC 2.7.7.18
  nicotinate beta-D-ribonucleotide + ATP + H(+) = deamido-NAD(+) + diphosphate [RHEA:22860]
  Evidence for the pathway: by sequence model

Pathway: NAD(+) biosynthesis (cofactor biosynthesis) in Aliarcobacter butzleri (strain RM4018) (Arcobacter butzleri).
